Organism: Homo sapiens
Source: HPA subcellular, main location

Members (3):
1. SLC22A14, SPMIP7, TPPP2

Category: Connecting piece;Mid piece;Principal piece